EC 1.11.1.6: catalase (BRENDA) (part 8 of 14)
Reaction: 2 H2O2

Source tissue (continued):
- cell culture (only present if growth medium is supplemented with hemin); Methanobrevibacter arboriphilus [Shima 2001]
- cell suspension culture; Pseudomonas putida [Anderson 2001]
- colonic cancer cell (Caco-2 cell, increased activity of catalase in tumor cells recombinantly overexpressing IGFBP-2 probably mediated through IGF-independent mechanisms); Homo sapiens [Hoeflich 2003]
- commercial preparation; Bos taurus, Aspergillus niger [Gebicka 2004, Preety 2014, Riccardi 2014, Ueno 2017, Krych-Madej 2017]
- commercial preparation (from liver); Bos taurus [Tuekel 2013, Cantemir 2013]
- conidium (isoform Cat-1 mainly present); Neurospora crassa [Peraza 2002]
- conidium (isoform CatA); Aspergillus nidulans [Peraza 2002]
- corpus striatum (the catalase activity in striatum is significantly decreased in the lesioned group as compared to sham group and pretreatment with Withania somnifera reverses its activity significantly and dose dependently in the lesioned goup pretretaed with 100 mg/kg 200 mg/ml or 300 mg/kg body weight extracts of Withania somnifera orally as compared to lesioned group); Rattus norvegicus [Ahmad 2005a]
- cotyledon; Cucurbita sp., Helianthus annuus [Yamaguchi 1984, Azpilicueta 2008]
- culture condition:heme-grown cell (heme in the growth medium is absolutely required for enzyme expression); Enterococcus faecalis [Frankenberg 2002]
- culture condition:methanol-grown cell (0.5% v/v methanol in the cell culture medium); Mycobacterium sp. [Ro 2003]
- culture medium; Talaromyces piceae [Eremin 2004]
- cyst (expression is highest 46 h after cyst germination); Phytophthora nicotianae [Blackman 2008]
- digestive gland; Margaritifera margaritifera [Fernandez 2009]
- digestive gland (constitutive expression for the first 3 h post injection of H2O2); Haliotis discus discus [Ekanayake 2008]
- embryo (zygotic); Pinus strobus [Tang 2005]
- epicotyl from seeds; Zea mays [Chandlee 1983]
- epithelial cell (293 cell); Homo sapiens [Hoeflich 2003]
- erythrocyte; Homo sapiens, Equus caballus, Ovis aries, Gallus gallus [Aebi 1984, Aebi 1983, Schonbaum 1976, Switala 2002, Coban 2007, Altinordulu 2009, Boehmer 2011]
- erythrocyte (activities of catalase activity shows similar behavior after the exhaustive exercise bout, with a maximum activity at 3 h after the exercise. Activity tends to fall at 4 h after the exercise in comparison with 3 h); Rattus norvegicus [Antunes-Neto 2006]
- erythrocyte (catalase activity increases with increasing blood lead level); Homo sapiens [Ahamed 2006]
- erythrocyte (pentylenetetrazol-induced epileptic seizure is accompanied by significantly reduced catalase activity); Rattus norvegicus [Akbas 2005]
- erythrocyte enzyme activity is significantly lower in patients with Parkinson’s disease compared to the control; Homo sapiens [Abraham 2005]
- exocarp 56 genotypes; Malus domestica [Lata.B.; Przeradzka 2005]
- eyestalk highest levels of transcripts in hepatopancreas, followed by a little lower expression in hemocytes and moderate expression in the tissues of brain, eyestalk, gill, intestine and muscle, with the lowest expression in the heart; Portunus trituberculatus [Li 2016]
- fat body; Bombyx mori [Nabizadeh 2011]
- fibroblast; Homo sapiens [Arima 2006]
- flower; Pisum sativum [Corpas 1999]
- frond; Pteris vittata, Pteris ensiformis [Kertulis-Tartar 2009]
- fruit; Pisum sativum [Corpas 1999]
- gill; Margaritifera margaritifera, Cyprinus carpio, Penaeus vannamei, Eriocheir sinensis, Portunus trituberculatus [Fernandez 2009, David 2008, Trasvina-Arenas 2013, Wang 2013, Chen 2012]
- gill (constitutive expression for the first 3 h post injection of H2O2); Haliotis discus discus [Ekanayake 2008]
- gill highest levels of transcripts in hepatopancreas, followed by a little lower expression in hemocytes and moderate expression in the tissues of brain, eyestalk, gill, intestine and muscle, with the lowest expression in the heart; Portunus trituberculatus [Li 2016]
- gonad; Eriocheir sinensis [Wang 2013]
- gonad (constitutive expression for the first 3 h post injection of H2O2); Haliotis discus discus [Ekanayake 2008]
- granulation tissue (diabetic animals treated with BioGHK incorporated collagen (Peptide Incorporated Collagen) show significant higher levels of catalase due to the ability of GHK to attract macrophages and cytokines towards the wound environment); Rattus norvegicus [Arul 2007]
- H4-II-E cell; Rattus norvegicus [Kampkoetter 2008]
- HBE cell; Homo sapiens [Petit 2009]
- heart; Eriocheir sinensis, Portunus trituberculatus [Wang 2013, Chen 2012]
- heart activity increased significantly in the diazinon treated group compared with the control group; Rattus norvegicus [Akturk 2006]
- heart highest levels of transcripts in hepatopancreas, followed by a little lower expression in hemocytes and moderate expression in the tissues of brain, eyestalk, gill, intestine and muscle, with the lowest expression in the heart; Portunus trituberculatus [Li 2016]
- hematocyte; Portunus trituberculatus [Chen 2012]
- hemocyte; Eriocheir sinensis [Wang 2013]
- hemocyte (constitutive expression for the first 3 h post injection of H2O2); Haliotis discus discus [Ekanayake 2008]
- hemocyte highest levels of transcripts in hepatopancreas, followed by a little lower expression in hemocytes and moderate expression in the tissues of brain, eyestalk, gill, intestine and muscle, with the lowest expression in the heart; Portunus trituberculatus [Li 2016]
- hemolymph; Crassostrea gigas [Liu 2008]
- Hep-G2 cell overexpression of hepatitis C virus non-structural proteins increases catalase activity; Homo sapiens [Abdalla 2005]
- hepatopancreas; Penaeus vannamei, Portunus trituberculatus [Trasvina-Arenas 2013, Chen 2012]
- hepatopancreas (high expression level); Eriocheir sinensis [Wang 2013]
- hepatopancreas highest levels of transcripts in hepatopancreas, followed by a little lower expression in hemocytes and moderate expression in the tissues of brain, eyestalk, gill, intestine and muscle, with the lowest expression in the heart; Portunus trituberculatus [Li 2016]
- hippocampus (catalase activity is decreased dramatically after forebrain ischemia insult, no significant difference in catalase activity between control group and sham-operated group and curcumin-treted group); Rattus norvegicus [Al-Omar 2006]
- HL-60 cell; Homo sapiens [Coe 2008]
- hypha (highest expression); Phytophthora nicotianae [Blackman 2008]
- intestine; Portunus trituberculatus [Chen 2012]
- intestine highest levels of transcripts in hepatopancreas, followed by a little lower expression in hemocytes and moderate expression in the tissues of brain, eyestalk, gill, intestine and muscle, with the lowest expression in the heart; Portunus trituberculatus [Li 2016]
- JURKAT cell; Homo sapiens [Azevedo-Martins 2008]
- kernel spadix; Zea mays [Chandlee 1983]
- kidney; Homo sapiens [Aebi 1983]
- larva (fifth instar larval stage); Bombyx mori [Nabizadeh 2011]
- larva (marked up-regulation of expression in larvae in which H2O2 is overloaded and after wounding through injection); Protaetia brevitarsis [Kim 2008]
- leaf; Beta vulgaris var. cicla, Lens culinaris, Petroselinum crispum, Pteris vittata, Pteris ensiformis, Ranunculus glacialis [Dincer 2001, Schiefer 1976, Oztuerk 2007, Kertulis-Tartar 2009, Buchner 2015]
- leaf (activity continouosly increases from day 20 til day 70 after sowing); Medicago sativa [Tejera Garcia 2007]
- leaf (activity drastically diminishes from 7 to 17 days after sowing); Phaseolus vulgaris [Tejera Garcia 2007]
- leaf (highest activity); Pisum sativum [Corpas 1999]
- leaf (stability of enzyme is increased in a light-dependent manner both in C3- and in crassulacean acid metabolism-induced plants, without changes in the level of leaf transcript); Mesembryanthemum crystallinum [Niewiadomska 2008]
- leaf (tissue extracts); Jatropha curcas [Soares 2016]
- liver; Canis lupus familiaris, Bos taurus, Homo sapiens, Capra capra, Gallus gallus, Cyprinus carpio [Nakamura 2000, Sichak 1986, Aebi 1983, Miyahara 1978, Schonbaum 1976, Switala 2002, Gebicka 2004, Coban 2007, Titov 2008, Ozyilmaz 2007, Alptekin 2009, David 2008, Kertulis-Tartar 2009, Alptekin 2010, Foroughi 2011, Purwar 2011, Krych 2013, Tuekel 2013, Cantemir 2013, Riccardi 2014, Ueno 2017, Krych-Madej 2017]
- liver (activity is increased by 1.13fold at 4 h after exposure to 50 cGy whole body gamma-irradiation and remains elevated at almost the same level up to 12 h after exposure); Mus musculus [Avti 2005]
- liver (fetal liver); Homo sapiens [Shi 2007]
- liver (in azathioprine-treated rats a significant decrease in catalase activity is observed 24 h post-treatment. This inhibition is significantly released with pre-treatment with Hibiscus sabdariffa, Rosmarinus officinalisor Salvia officinalis); Rattus norvegicus [Amin 2005]
- lung; Capra capra [Chatterjee 1993]
- lung (activity remains unaltered after exposure to 50 cGy whole body gamma-irradiation); Mus musculus [Avti 2005]
- mantle; Margaritifera margaritifera [Fernandez 2009]
- mantle (constitutive expression for the first 3 h post injection of H2O2); Haliotis discus discus [Ekanayake 2008]
- MEF cell (telomerase-deficient MEF cells have lower catalase activity); Mus musculus [Perez-Rivero 2008]
- mesenteric artery (mouse small mesenteric artery); Mus musculus [Ellis 2003]
- muscle; Cyprinus carpio, Eriocheir sinensis, Portunus trituberculatus [David 2008, Wang 2013, Chen 2012]
- muscle highest levels of transcripts in hepatopancreas, followed by a little lower expression in hemocytes and moderate expression in the tissues of brain, eyestalk, gill, intestine and muscle, with the lowest expression in the heart; Portunus trituberculatus [Li 2016]
- mycelium; Pseudogymnoascus pannorum, Neonectria candida, Paracoccidioides brasiliensis [Fiedurek 2003, Moreira 2004, Chagas 2008]
- mycelium (activity in vivo); Sclerotiniaceae sp. [Fiedurek 2003]
- mycelium (activity in vivo with different growth temperatures and pH, intracellularly and extracellularly); Penicillium cyclopium [Fiedurek 2003]
- mycelium (activity in vivo, intracellularly); Mortierella alpina, Cladosporium herbarum [Fiedurek 2003]
- mycelium (activity in vivo, intracellularly and extracellularly); Penicillium chrysogenum, Talaromyces islandicus, Podila minutissima [Fiedurek 2003]
- mycelium (inducible by nitrate containing growth medium); Neurospora crassa [Jacob 1979a, Jacob 1979b]
- mycelium (isoform Cat-3 mainly present); Neurospora crassa [Peraza 2002]
- NB-4 cell; Homo sapiens [Coe 2008]
- OCI-AML2 cell; Homo sapiens [Coe 2008]
- OCI-M2 cell; Homo sapiens [Coe 2008]
- ovary; Portunus trituberculatus [Chen 2012]
- pericyte (retinal. mRNA transcript for catalase in normal (5.5 mM) glucose medium or high (22 mM) glucose medium after 1, 3, or 5 days of stimulation. The pattern of relative expression of the pericyte catalase transcript at day 1 is essentially unchanged at 3 and 5 days with only a slightly higher value (10%) in high glucose medium, which is statistically significantly increased after 1 (p = 0.037), 3 (p = 0.037), and 5 (p = 0.025) days); Bos taurus [Agardh 2005]
- pod; Pisum sativum [Corpas 1999]
- RAJI cell; Homo sapiens [Azevedo-Martins 2008]
- root; Pisum sativum, Helianthus annuus, Solanum lycopersicum, Zea mays [Corpas 1999, Azpilicueta 2008, Tyburski 2009, Cordeiro 2011]
- root nodule (N2 fixing root nodules, transcription of katA from OxyR-dependent promoter); Sinorhizobium meliloti [Yuan 2005]
- root nodule (activity is kept at a high and stable value); Phaseolus vulgaris, Medicago sativa [Tejera Garcia 2007]
- scutellum from seeds; Zea mays [Chandlee 1983]
- seed; Pisum sativum [Corpas 1999]
- seed (developing, expression and activity increase in non hydrated seeds and during desiccation on the mother plant and after artificial drying on the flowerhead); Helianthus annuus [Bailly 2004]
- seedling; Helianthus annuus, Solanum lycopersicum, Vigna mungo [Azpilicueta 2008, Tyburski 2009, Kandukuri 2012]
- Sertoli cell; Rattus norvegicus [Gelain 2008, Pasquali 2008]
- shoot; Pisum sativum [Corpas 1999]
- stomach; Portunus trituberculatus [Chen 2012]
- striatum (catalase activity is reduced significantly by lesioning, extract of Ginkgo biloba dose-dependently restores the activity); Ginkgo biloba [Ahmad 2005b]
- T-47D cell (clone T-47DN5); Homo sapiens [Petit 2009]
- THP-1 cell; Homo sapiens [Herve-Grepinet 2008]
- thyroid gland (no change in catalase activity after treatment with nicotinamide); Rattus norvegicus [Robertson 2006]
- U-937 cell; Homo sapiens [Coe 2008]
- yeast form; Paracoccidioides brasiliensis [Moreira 2004]

References:
[Peraza 2002] Peraza, L.; Hansberg, W. Neurospora crassa catalases, singlet oxygen and cell differentiation (2002), Biol. Chem., 383, 569-575.
[Shima 2001] Shima, S.; Sordel-Klippert, M.; Brioukhanov, A.; Netruspv, A.; Lindner, D.; Thauer, R.K. Characterization of a heme-dependent catalase from Methanobrevibacter arboriphilus (2001), Appl. Environ. Microbiol., 67, 3041-3045.
[Dincer 2001] Dincer, A.; Aydemir, T. Purification and characterization of catalase from chard (Beta vulgaris var. cicla) (2001), J. Enzyme Inhib., 16, 165-175.
[Nakamura 2000] Nakamura, K.; Watanabe, M.; Sasaki, Y.; Ikeda, T. Purification and characterization of liver catalase in acatalasemic beagle dog: comparison with normal dog liver catalase (2000), Int. J. Biochem. Cell Biol., 32, 89-98.
[Corpas 1999] Corpas, F.J.; Palma, J.M.; Sandalio, L.M.; Lopez-Huertas, E.; Romero-Puertas, M.C.; Barroso, J.B.; Del Rio, L.A. Purification of catalase from pea leaf peroxisomes: identification of five different isoforms (1999), Free Radic. Res., 31, S235-241.
[Chatterjee 1993] Chatterjee, U.; Sanwal, G.G. Purification and characterization of catalase from goat (Capra capra) lung (1993), Mol. Cell. Biochem., 126, 125-133.
[Sichak 1986] Sichak, S.P.; Dounce, A.L. Analysis of the peroxidatic mode of action of catalase (1986), Arch. Biochem. Biophys., 249, 286-295.
[Yamaguchi 1984] Yamaguchi, J.; Nishimura, M. Purification of glyoxysomal catalase and immunochemical comparison of glyoxysomal and leaf peroxisomal catalase in germinating pumpkin cotyledons (1984), Plant Physiol., 74, 261-267.
[Aebi 1984] Aebi, H.E. Catalase in vitro (1984), Methods Enzymol., 105, 121-126.
[Aebi 1983] Aebi, H.E. Catalase. Hydrogen-peroxide:hydrogen-peroxide oxidoreductase E.C. 1.11.1.6 (1983), Methods Enzym. Anal. , 3rd Ed. (Bergmeyer, H. U. , ed. ), 3, 373-386.
[Chandlee 1983] Chandlee, J.M.; Tsaftaris, A.S.; Scandalios, J.G. Purification and partial characterization of three genetically defined catalases of maize (1983), Plant Sci. Lett., 29, 117-131.
[Jacob 1979a] Jacob, G.S.; Orme-Johnson, W.H. Catalase of Neurospora crassa. 1. Induction, purification, and physical properties (1979), Biochemistry, 18, 2967-2974.
[Jacob 1979b] Jacob, G.S.; Orme-Johnson, W.H. Catalase of Neurospora crassa. 2. Electron paramagnetic resonance and chemical properties of the prosthetic group (1979), Biochemistry, 18, 2975-2980.
[Miyahara 1978] Miyahara, T.; Takeda, A.; Hachimori, A.; Samejima, T. On the heterogeneity of catalase from goat liver. Purification and characterization (1978), J. Biochem., 84, 1267-1276.
[Schiefer 1976] Schiefer, S.; Teifel, W.; Kindl, H. Plant microbody proteins, I. Purification and characterization of catalase from leaves of Lens culinaris (1976), Hoppe-Seyler's Z. Physiol. Chem., 357, 163-175.
[Schonbaum 1976] Schonbaum, G.R.; Chance, B. Catalase (1976), The Enzymes, 3rd Ed. (Boyer, P. D. , ed. ), 13, 363-408.
[Switala 2002] Switala, J.; Loewen, P.C. Diversity of properties among catalases (2002), Arch. Biochem. Biophys., 401, 145-154.
[Fiedurek 2003] Fiedurek, J.; Gromada, A.; Slomka, A.; Kornilowicz-Kowalska, T.; Kurek, E.; Melke, J. Catalase activity in arctic microfungi grown at different temperatures (2003), Acta Biol. Hung., 54, 105-112.
[Eremin 2004] Eremin, A.N.; Makarenko, M.V.; Drozhdenyuk, A.P.; Moroz, I.V.; Mikhailova, R.V. Precipitated, coprecipitated, and carbon-mineral sorbents for isolation of extracellular catalase from Penicillium piceum F-648 (2004), Appl. Biochem. Microbiol., 40, 433-440.
[Ellis 2003] Ellis, A.; Pannirselvam, M.; Anderson, T.J.; Triggle, C.R. Catalase has negligible inhibitory effects on endothelium-dependent relaxations in mouse isolated aorta and small mesenteric artery (2003), Br. J. Pharmacol., 140, 1193-1200.
[Ro 2003] Ro, Y.T.; Lee, H.I.; Kim, E.J.; Koo, J.H.; Kim, E.; Kim, Y.M. Purification, characterization, and physiological response of a catalase-peroxidase in Mycobacterium sp. strain JC1 DSM 3803 grown on methanol (2003), FEMS Microbiol. Lett., 226, 397-403.
[Hoeflich 2003] Hoeflich, A.; Fettscher, O.; Preta, G.; Lahm, H.; Kolb, H.J.; Wolf, E.; Weber, M.M. Increased activity of catalase in tumor cells overexpressing IGFBP-2 (2003), Horm. Metab. Res., 35, 816-821.
[Frankenberg 2002] Frankenberg, L.; Brugna, M.; Hederstedt, L. Enterococcus faecalis heme-dependent catalase (2002), J. Bacteriol., 184, 6351-6356.
[Bailly 2004] Bailly, C.; Leymarie, J.; Lehner, A.; Rousseau, S.; Come, D.; Corbineau, F. Catalase activity and expression in developing sunflower seeds as related to drying (2004), J. Exp. Bot., 55, 475-483.
[Moreira 2004] Moreira, S.F.; Bailao, A.M.; Barbosa, M.S.; Jesuino, R.S.; Felipe, M.S.; Pereira, M.; de Almeida Soares, C.M. Monofunctional catalase P of Paracoccidioides brasiliensis: identification, characterization, molecular cloning and expression analysis (2004), Yeast, 21, 173-182.
[Gebicka 2004] Gebicka, L.; Jurgas-Grudzinska, M. Activity and stability of catalase in nonionic micellar and reverse micellar systems (2004), Z. Naturforsch. C, 59, 887-891.
[Agardh 2005] Agardh, C.D.; Hultberg, B.; Nayak, R.C.; Farthing-Nayak, P.; Agardh, E. Bovine retinal pericytes are resistant to glucose-induced oxidative stress in vitro (2005), Antioxid. Redox Signal., 7, 1486-1493.
[Akturk 2006] Akturk, O.; Demirin, H.; Sutcu, R.; Yilmaz, N.; Koylu, H.; Altuntas, I. The effects of diazinon on lipid peroxidation and antioxidant enzymes in rat heart and ameliorating role of vitamin E and vitamin C (2006), Cell Biol. Toxicol., 22, 455-461.
[Akbas 2005] Akbas, S.H.; Yegin, A.; Ozben, T. Effect of pentylenetetrazol-induced epileptic seizure on the antioxidant enzyme activities, glutathione and lipid peroxidation levels in rat erythrocytes and liver tissue (2005), Clin. Biochem., 38, 1009-1014.
[Robertson 2006] Robertson, M.A.; Finochietto, P.; Gamba, C.A.; Dagrosa, M.A.; Viaggi, M.E.; Franco, M.C.; Poderoso, J.J.; Juvenal, G.J.; Pisarev, M.A. Nicotinamide increases thyroid radiosensitivity by stimulating nitric oxide synthase expression and the generation of organic peroxides (2006), Horm. Metab. Res., 38, 12-15.
[Ahmad 2005a] Ahmad, M.; Saleem, S.; Abdullah, S.; Ahmad, S.; Ansari, M.A.; Yousef, S.; Hoda, M.N.; Islam, F. Neuroprotective effects of Withania somnifera on 6-hydroxydopamine induced Parkinsonism in rats (2005), Hum. Exp. Toxicol., 24, 137-147.
[Ahamed 2006] Ahamed, M.; Verma, S.; Kumar, A.; Siddiqui, M.K.J. Delta-aminolevulinic acid dehydratase inhibition and oxidative stress in relation to blood lead among urban adolescents (2006), Hum. Exp. Toxicol., 25, 547-553.
[Abraham 2005] Abraham, S.; Soundararajan, C.C.; Vivekanandhan, S.; Behari, M. Erythrocyte antioxidant enzymes in Parkinsons disease (2005), Indian J. Med. Res., 121, 111-115.
[Avti 2005] Avti, P.K.; Pathak, C.M.; Kumar, S.; Kaushik, G.; Kaushik, T.; Farooque, A.; Khanduja, K.L.; Sharma, S.C. Low dose gamma-irradiation differentially modulates antioxidant defense in liver and lungs of Balb/c mice (2005), Int. J. Radiat. Biol., 81, 901 - 910.
[Lata.B.; Przeradzka 2005] Lata.B.; Przeradzka, M.; Binkowska, M. Great differences in antioxidant properties exist between 56 apple cultivars and vegetation seasons (2005), J. Agric. Food Chem., 53, 8970-8978.
[Abdalla 2005] Abdalla, M.Y.; Ahmad, I.M.; Spitz, D.R.; Schmidt, W.N.; Britigan, R.E. Hepatitis C virus-core and non structural proteins lead to different effects on cellular antioxidant defenses (2005), J. Med. Virol., 76, 489-497.
[Ahmad 2005b] Ahmad, M.; Saleem, S.; Ahmad, S.; Yousuf, S.; Ansari, M.A.; Khan, M.B.; Ishrat, T.; Chaturvedi, R.K.; Agrawal, A.K.; Islam, F. Ginkgo biloba affords dose-dependent protection against 6-hydroxydopamine-induced parkinsonism in rats: neurobehavioural, neurochemical and immunohistochemical evidences (2005), J. Neurochem., 93, 94-104.
[Amin 2005] Amin, A.; Hamza, A.A. Hepatoprotective effects of Hibiscus, Rosmarinus and Salvia on azathioprine-induced toxicity in rats (2005), Life Sci., 77, 266-278.
[Arul 2007] Arul, V.; Kartha, R.; Jayakumar, R. A therapeutic approach for diabetic wound healing using biotinylated GHK incorporated collagen matrices (2007), Life Sci., 80, 275-284.
[Al-Omar 2006] Al-Omar, F.A.; Nagi, M.N.; Abdulgadir, M.M.; Al Joni, K.S.; Al-Majed, A.A. Immediate and delayed treatments with curcumin prevents forebrain ischemia-induced neuronal damage and oxidative insult in the rat hippocampus (2006), Neurochem. Res., 31, 611-618.
[Tang 2005] Tang, W.; Newton, R.J. Peroxidase and catalase activities are involved in direct adventitious shoot formation induced by thidiazuron in eastern white pine (Pinus strobus L.) zygotic embryos (2005), Plant Physiol. Biochem., 43, 760-769.
[Antunes-Neto 2006] Antunes-Neto, J.M.F.; Toyama, M.H.; Carneiro, E.M.; Boschero, A.C.; Pereira-da-Silva, L.; Macedo, D.V. Circulating leukocyte heat shock protein 70 (HSP70) and oxidative stress markers in rats after a bout of exhaustive exercise (2006), Stress, 9, 107-115.
[Arima 2006] Arima, Y.; Nishigori, C.; Takeuchi, T.; Oka, S.; Morimoto, K.; Utani, A.; Miyachi, Y. 4-Nitroquinoline 1-oxide forms 8-hydroxydeoxyguanosine in human fibroblasts through reactive oxygen species (2006), Toxicol. SCi., 91, 382-392.
[Anderson 2001] Anderson, A.J.; Miller, C.D. Catalase activity and the survival of Pseudomonas putida, a root colonizer, upon treatment with peracetic acid. (2001), Can. J. Microbiol., 47, 222-228.
[Yuan 2005] Yuan, Z.C.; Zaheer, R.; Finan, T.M. Phosphate limitation induces catalase expression in Sinorhizobium meliloti, Pseudomonas aeruginosa and Agrobacterium tumefaciens (2005), Mol. Microbiol., 58, 877-894.
[Coban 2007] Coban, A.; Ciftci, M.; Ozdemir, H.; Altikat, S. Purification and characterization of catalase enzymes from chicken liver and sheep erythrocytes (2007), Asian J. Chem., 19, 3941-3953.
[Titov 2008] Titov, V.Y.; Petrenko, Y.M.; Vanin, A.F. Mechanism of inhibition of catalase by nitro and nitroso compounds (2008), Biochemistry, 73, 92-96.
[Gelain 2008] Gelain, D.P.; de Bittencourt Pasquali, M.A.; Zanotto-Filho, A.; de Souza, L.F.; de Oliveira, R.B.; Klamt, F.; Moreira, J.C. Retinol increases catalase activity and protein content by a reactive species-dependent mechanism in Sertoli cells (2008), Chem. Biol. Interact., 174, 38-43.
[Kim 2008] Kim, B.Y.; Kim, H.J.; Lee, K.S.; Seo, S.J.; Jin, B.R. Catalase from the white-spotted flower chafer, Protaetia brevitarsis: cDNA sequence, expression, and functional characterization (2008), Comp. Biochem. Physiol. B, 149, 183-190.
[Herve-Grepinet 2008] Herve-Grepinet, V.; Veillard, F.; Godat, E.; Heuze-Vourch, N.; Lecaille, F.; Lalmanach, G. Extracellular catalase activity protects cysteine cathepsins from inactivation by hydrogen peroxide (2008), FEBS Lett., 582, 1307-1312.
[Ekanayake 2008] Ekanayake, P.M.; De Zoysa, M.; Kang, H.S.; Wan, Q.; Jee, Y.; Lee, Y.H.; Kim, S.J.; Lee, J. Cloning, characterization and tissue expression of disk abalone (Haliotis discus discus) catalase (2008), Fish Shellfish Immunol., 24, 267-278.
[Ozyilmaz 2007] Ozyilmaz, G.; Tukel, S.S.; Alptekin, O. Kinetic properties and storage stability of catalase immobilized on to florisil (2007), Indian J. Biochem. Biophys., 44, 38-43.
[Blackman 2008] Blackman, L.M.; Hardham, A.R. Regulation of catalase activity and gene expression during Phytophthora nicotianae development and infection of tobacco (2008), Mol. Plant Pathol., 9, 495-510.
[Tejera Garcia 2007] Tejera Garcia, N.A.; Iribarne, C.; Palma, F.; Lluch, C. Inhibition of the catalase activity from Phaseolus vulgaris and Medicago sativa by sodium chloride (2007), Plant Physiol. Biochem., 45, 535-541.
[Niewiadomska 2008] Niewiadomska, E.; Miszalski, Z. Partial characterization and expression of leaf catalase in the CAM-inducible halophyte Mesembryanthemum crystallinum L. (2008), Plant Physiol. Biochem., 46, 421-427.
[Oztuerk 2007] Oztuerk, L.; Buelbuel, M.; Elmastas, M.; Ciftci, M. Purification and some kinetic properties of catalase from parsley (Petroselinum hortense Hoffm., Apiaceae) leaves (2007), Prep. Biochem. Biotechnol., 37, 229-238.
[Shi 2007] Shi, X.L.; Feng, M.Q.; Shi, J.; Shi, Z.H.; Zhong, J.; Zhou, P. High-level expression and purification of recombinant human catalase in Pichia pastoris (2007), Protein Expr. Purif., 54, 24-29.
[Azpilicueta 2008] Azpilicueta, C.E.; Pena, L.B.; Tomaro, M.L.; Gallego, S.M. Modifications in catalase activity and expression in developing sunflower seedlings under cadmium stress (2008), Redox Rep., 13, 40-46.
[Tyburski 2009] Tyburski, J.; Dunajska, K.; Mazurek, P.; Piotrowska, B.; Tretyn, A. Exogenous auxin regulates H2O2 metabolism in roots of tomato (Lycopersicon esculentum Mill.) seedlings affecting the expression and activity of CuZn-superoxide dismutase, catalase, and peroxidase (2009), Acta Physiol. Plant., 31, 249-260.
[Fernandez 2009] Fernandez, C.; San Miguel, E.; Fernandez-Briera, A. Superoxide dismutase and catalase: tissue activities and relation with age in the long-lived species Margaritifera margaritifera (2009), Biol. Res., 42, 57-68.
[Azevedo-Martins 2008] Azevedo-Martins, A.; Curi, R. Fatty acids decrease catalase activity in human leukaemia cell lines (2008), Cell Biochem. Funct., 26, 87-94.
[Altinordulu 2009] Altinordulu, S.; Eraslan, G. Effects of some quinolone antibiotics on malondialdehyde levels and catalase activity in chicks (2009), Food Chem. Toxicol., 47, 2821-2823.
[Perez-Rivero 2008] Perez-Rivero, G.; Ruiz-Torres, M.P.; Diez-Marques, M.L.; Canela, A.; Lopez-Novoa, J.M.; Rodriguez-Puyol, M.; Blasco, M.A.; Rodriguez-Puyol, D. Telomerase deficiency promotes oxidative stress by reducing catalase activity (2008), Free Radic. Biol. Med., 45, 1243-1251.
[Chagas 2008] Chagas, R.F.; Bailao, A.M.; Pereira, M.; Winters, M.S.; Smullian, A.G.; Deepe, G.S.; de Almeida Soares, C.M. The catalases of Paracoccidioides brasiliensis are differentially regulated: protein activity and transcript analysis (2008), Fungal Genet. Biol., 45, 1470-1478.
[Alptekin 2009] Alptekin, O.; Tuekel, S.; Yildirim, D.; Alagoez, D. Characterization and properties of catalase immobilized onto controlled pore glass and its application in batch and plug-flow type reactors (2009), J. Mol. Catal. B, 58, 124-131.
[Petit 2009] Petit, E.; Courtin, A.; Kloosterboer, H.J.; Rostene, W.; Forgez, P.; Gompel, A. Progestins induce catalase activities in breast cancer cells through PRB isoform: correlation with cell growth inhibition (2009), J. Steroid Biochem. Mol. Biol., 115, 153-160.
[Coe 2008] Coe, E.; Schimmer, A.D. Catalase activity and arsenic sensitivity in acute leukemia (2008), Leuk. Lymphoma, 49, 1976-1981.
[Liu 2008] Liu, D.W.; Chen, Z.W.; Xu, H.Z. Effects of leucine-enkephalin on catalase activity and hydrogen peroxide levels in the haemolymph of the Pacific Oyster (Crassostrea gigas) (2008), Molecules, 13, 864-870.
[Kampkoetter 2008] Kampkoetter, A.; Chovolou, Y.; Kulawik, A.; Roehrdanz, E.; Weber, N.; Proksch, P.; Waetjen, W. Isoflavone daidzein possesses no antioxidant activities in cell-free assays but induces the antioxidant enzyme catalase (2008), Nutr. Res., 28, 620-628.
[David 2008] David, M.; Munaswamy, V.; Halappa, R.; Marigoudar, S. Impact of sodium cyanide on catalase activity in the freshwater exotic carp, Cyprinus carpio (Linnaeus) (2008), Pestic. Biochem. Physiol., 92, 15-18.
[Kertulis-Tartar 2009] Kertulis-Tartar, G.M.; Rathinasabapathi, B.; Ma, L.Q. Characterization of glutathione reductase and catalase in the fronds of two Pteris ferns upon arsenic exposure (2009), Plant Physiol. Biochem., 47, 960-965.
[Pasquali 2008] Pasquali, M.A.; Gelain, D.P.; Zanotto-Filho, A.; de Souza, L.F.; de Oliveira, R.B.; Klamt, F.; Moreira, J.C. Retinol and retinoic acid modulate catalase activity in Sertoli cells by distinct and gene expression-independent mechanisms (2008), Toxicol. In Vitro, 22, 1177-1183.
[Boehmer 2011] Boehmer, A.; Jordan, J.; Tsikas, D. High-performance liquid chromatography ultraviolet assay for human erythrocytic catalase activity by measuring glutathione as o-phthalaldehyde derivative (2011), Anal. Biochem., 410, 296-303.
[Cordeiro 2011] Cordeiro, F.C.; Santa-Catarina, C.; Silveira, V.; de Souza, S.R. Humic acid effect on catalase activity and the generation of reactive oxygen species in corn (Zea mays) (2011), Biosci. Biotechnol. Biochem., 75, 70-74.
[Alptekin 2010] Alptekin, O.; Tuekel, S.; Yildirim, D.; Alagoez, D. Immobilization of catalase onto Eupergit C and its characterization (2010), J. Mol. Catal. B, 64, 177-183.
[Foroughi 2011] Foroughi, L.M.; Kang, Y.N.; Matzger, A.J. Sixty years from discovery to solution: crystal structure of bovine liver catalase form III (2011), Acta Crystallogr. Sect. D, 67, 756-762.
[Preety 2014] Preety, S.C.; Hooda, V. Immobilization and kinetics of catalase on calcium carbonate nanoparticles attached epoxy support (2014), Appl. Biochem. Biotechnol., 172, 115-130.
[Purwar 2011] Purwar, N.; McGarry, J.M.; Kostera, J.; Pacheco, A.A.; Schmidt, M. Interaction of nitric oxide with catalase: structural and kinetic analysis (2011), Biochemistry, 50, 4491-4503.
[Trasvina-Arenas 2013] Trasvina-Arenas, C.H.; Garcia-Triana, A.; Peregrino-Uriarte, A.B.; Yepiz-Plascencia, G. White shrimp Litopenaeus vannamei catalase: gene structure, expression and activity under hypoxia and reoxygenation (2013), Comp. Biochem. Physiol. B, 164, 44-52.
[Krych 2013] Krych, J.; Gebicka, L. Catalase is inhibited by flavonoids (2013), Int. J. Biol. Macromol., 58, 148-153.
[Wang 2013] Wang, M.; Wang, L.; Zhou, Z.; Gao, Y.; Wang, L.; Shi, X.; Gai, Y.; Mu, C.; Song, L. The molecular characterization of a catalase from Chinese mitten crab Eriocheir sinensis (2013), Int. J. Immunogenet., 40, 230-240.
[Kandukuri 2012] Kandukuri, S.S.; Noor, A.; Ranjini, S.S.; Vijayalakshmi, M.A. Purification and characterization of catalase from sprouted black gram (Vigna mungo) seeds (2012), J. Chromatogr. B, 889-890, 50-54.
[Tuekel 2013] Tuekel, S.; Huerrem, F.; Yildirim, D.; Alptekin, A. Preparation of crosslinked enzyme aggregates (CLEA) of catalase and its characterization (2013), J. Mol. Catal. B, 97, 252-257.
[Nabizadeh 2011] Nabizadeh, P.; Jagadeesh Kumar, T. Fat body catalase activity as a biochemical index for the recognition of thermotolerant breeds of mulberry silkworm, Bombyx mori L. (2011), J. Therm. Biol., 36, 1-6.
[Chen 2012] Chen, P.; Li, J.; Liu, P.; Gao, B.; Wang, Q.; Li, J. cDNA cloning, characterization and expression analysis of catalase in swimming crab Portunus trituberculatus: cDNA cloning and expression analysis of catalase gene of Portunus trituberculatus (2012), Mol. Biol. Rep., 39, 9979-9987.
[Cantemir 2013] Cantemir, A.; Raducan, A.; Puiu, M.; Oancea, D. Kinetics of thermal inactivation of catalase in the presence of additives (2013), Process Biochem., 48, 471-477.
[Riccardi 2014] Riccardi, C.M.; Cole, K.S.; Benson, K.R.; Ward, J.R.; Bassett, K.M.; Zhang, Y.; Zore, O.V.; Stromer, B.; Kasi, R.M.; Kumar, C.V. Toward "stable-on-the-table" enzymes improving key properties of catalase by covalent conjugation with poly(acrylic acid) (2014), Bioconjug. Chem., 25, 1501-1510 .
[Ueno 2017] Ueno, M.; Sekine-Suzuki, E.; Nyui, M.; Nakanishi, I.; Matsumoto, K.I. Amplification of glutathione-mediated oxidative stress by catalase in an aqueous solution at hyperthermal temperatures (2017), J. Clin. Biochem. Nutr., 60, 93-99 .
[Krych-Madej 2017] Krych-Madej, J.; Gebicka, L. Interactions of nitrite with catalase Enzyme activity and reaction kinetics studies (2017), J. Inorg. Biochem., 171, 10-17 .
[Buchner 2015] Buchner, O.; Moser, T.; Karadar, M.; Roach, T.; Kranner, I.; Holzinger, A. Formation of chloroplast protrusions and catalase activity in alpine Ranunculus glacialis under elevated temperature and different CO2/O2 ratios (2015), Protoplasma, 252, 1613-1619 .
[Li 2016] Li, M.; Wang, J.; Song, S.; Li, C. Molecular characterization of a novel nitric oxide synthase gene from Portunus trituberculatus and the roles of NO/O2(-)- generating and antioxidant systems in host immune responses to Hematodinium (2016), Fish Shellfish Immunol., 52, 263-277 .
[Soares 2016] Soares, A.; Oliveira, J.; Gondim, D.; Domingues, D.; Machado, O.; Jacinto, T. Assessment of stress-related enzymes in response to either exogenous salicylic acid or methyl jasmonate in Jatropha curcas L. leaves, an attractive plant to produce biofuel (2016), South Afr. J. Bot., 105, 163-168 .